Ras signaling in the CD4+ TCR pathway
Signed pathway graph from NCI-PID. Organism: Homo sapiens.

- PRKCA activates or gives rise to (+) RAF1; BRAF
- PRKCB activates or gives rise to (+) RAF1; BRAF
- RAS family/GTP activates or gives rise to (+) RAF1; BRAF
- BRAF activates or gives rise to (+) MAP2K1
- RAF1 activates or gives rise to (+) MAP2K1
- MAP3K8 activates or gives rise to (+) MAP2K1
- MAP2K1 activates or gives rise to (+) ERK1-2-active
- PTPN7 activates or gives rise to (+) ERK1-2
- ERK1-2-active activates or gives rise to (+) FOS; ERK1-2-active; ERK1-2
- ERK1-2 activates or gives rise to (+) ERK1-2-active
- ERK1-2/ELK1 is a complex of ERK1-2-active, ELK1
- ERK1-2/ELK1 activates transcription of (+) FOS
- FOS activates or gives rise to (+) FOS

Genes (9): BRAF, ELK1, FOS, MAP2K1, MAP3K8, PRKCA, PRKCB, PTPN7, RAF1